MNXR195883: reaction in the MetaNetX namespace

Reaction: 4,21-dehydrogeissoschizine (MNXM1368748) = 4,21-Dehydrocorynantheine aldehyde (MNXM1370789)
Mass and charge balanced.
Compounds:
- 4,21-dehydrogeissoschizine (MNXM1368748; chebi:17294), C21H23N2O3, charge 1, SMILES C/C=C1/C=[N+]2CCC3=C(NC4=C3C=CC=C4)[C@@H]2C[C@@H]1/C(=C/O)C(=O)OC
- 4,21-Dehydrocorynantheine aldehyde (MNXM1370789; chebi:1737), C21H23N2O3, charge 1, SMILES C=C[C@H]1C=[N+]2CCC3=C(NC4=C3C=CC=C4)[C@@H]2C[C@@H]1/C(=C/O)C(=O)OC

The same reaction in each source database:
- KEGG R05824: 4,21-Dehydrocorynantheine aldehyde <=> 4,21-Dehydrogeissoschizine
